Reaction: CMP (MNXM1103302) + V3(NeuAc)2-Gb5Cer (MNXM722423) = a globoside MSGG (d18:1(4E)) (MNXM13384) + CMP-N-acetylneuraminate (MNXM728327)
Not balanced or not checked.

The same reaction in each source database:
- KEGG: Monosialylgalactosylgloboside + CMP-N-acetylneuraminate <=> V3(NeuAc)2-Gb5Cer + CMP

Names: alpha-2,8-sialyltransferase; alpha-N-acetylneuraminate alpha-2,8-sialyltransferase
EC numbers: 2.4.3.8 (alpha-N-acetylneuraminate alpha-2,8-sialyltransferase)
Source identifiers: KEGG R13175
MetaNetX MNXR199217
